Activation of PI3KG/Akt pathway increases cardiomyocyte HMGB1 expression in diabetic environment
Activation of PI3Kγ/Akt pathway increases cardiomyocyte HMGB1 expression in diabetic environment. Jia Song, et al. Oncotarget. 2016 Dec 6;7(49):80803-80810. PMC5348356, F5

. A schematic representation of a working hypothesis illustrating the signaling pathway involved in the induction of HMGB1 expression in cardiomyocytes conditioned with HG.

Possible Homo sapiens genes, matched automatically to the figure's text: AKT1, AKT3, AKT2, HMGB1
